A human gene variant entry

## Variations
mutations; OmimVar: 108780

## Networks
Hormone/cytokine signaling (nt06325)

## Diseases
Atrial fibrillation (H00731)
Atrial standstill (H02674)

Name of this variant: NPPA mutation
KEGG variant 4878v1, Homo sapiens
Type: Loss of function
Gene: NPPA  natriuretic peptides A preproprotein

## References
Hodgson-Zingman DM et al. Atrial natriuretic peptide frameshift mutation in familial atrial fibrillation. N Engl J Med 359:158-65 (2008) doi:10.1056/NEJMoa0706300
Disertori M et al. Autosomal recessive atrial dilated cardiomyopathy with standstill evolution associated with mutation of Natriuretic Peptide Precursor A. Circ Cardiovasc Genet 6:27-36 (2013) doi:10.1161/CIRCGENETICS.112.963520
